Fludioxonil: biotransformation pathway (enviPath, EAWAG-SOIL)

Photolysis plays a major role for the degradation pathway and degradation rate. Major metabolites are formed in light but not in the dark. In laboratory studies in the dark the degradation of fludioxonil was relatively slow with DT50 ranging between 143 days and >365 days (best fit) depending on especially the initial concentration, while DT50 for field soil dissipation trials exposed to sunlight ranged between 7 days and 52 days. Soil photolysis studies in the laboratory showed initial DT50 values for the light exposed part of fludioxonil at approximately 1 day. As the intended uses of fludioxonil is both foliar spray and seed treatment the major role of photolysis regarding degradation of fludioxonil and formation of metabolites gives a big difference in the fate and behaviour between the two different intended uses. Aerobic degradation in laboratory studies in the dark resulted mainly in the formation of CO2 (0.59 to 11.1% AR (pyrrole-labeled) and 10.8 to 20.5% AR (phenyl-labeled) after 90 days at 20°C) and non-extractables (2.4 to 18.0% AR (pyrrole-labeled) and 17.3 to 19.4% AR (phenyl-labeled) after 90 days at 20°C). Only few fraction of metabolites in small amounts (total amount of metabolites: 0.3-8.4% AR) were detected. Due to the low concentrations of metabolies the isolation and identification was not performed. The low amounts indicate that potential metabolites were short living intermediates, compared to the half life of fludioxonil. The observed mineralisation rate supports this conclusion and demonstrates the importance of microbial processes in the degradation of fludioxonil and its metabolites. It also explains the absence of any significant amounts of metabolites in field soil dissipation studies without light exposure. The extent of transformation to bound residues and CO2 depend on the initial concentration of fludioxonil, the label position and the microbial activity of the soil. Both ring moieties are subject to metabolisation to carbon dioxide, but the extent of the mineralisation was faster and higher with the phenyl label compared with the pyrrol label.

Transformation steps:
1. C1=CC(=C2C(=C1)OC(F)(F)O2)C3=CNC=C3C#N => C1=CC(=C2C(=C1)OC(F)(F)O2)C3=C(C#N)C(=O)NC3=O
2. C1=CC(=C2C(=C1)OC(F)(F)O2)C3=C(C#N)C(=O)NC3=O => C1=CC2=C(C(=C1)C3(C(=O)N)C(C#N)(C(=O)O)O3)OC(F)(F)O2
3. C1=CC(=C2C(=C1)OC(F)(F)O2)C3=C(C#N)C(=O)NC3=O => CO2 (C(=O)=O)
4. C1=CC2=C(C(=C1)C3(C(=O)N)C(C#N)(C(=O)O)O3)OC(F)(F)O2 => CO2 (C(=O)=O)
5. C1=CC2=C(C(=C1)C3(C(=O)N)C(C#N)(C(=O)O)O3)OC(F)(F)O2 => C1=CC2=C(C(=C1)C(=O)O)OC(F)(F)O2
6. C1=CC2=C(C(=C1)C(=O)O)OC(F)(F)O2 => CO2 (C(=O)=O)